toll-like receptor pathway
Signed pathway graph from BioCarta. Organism: Homo sapiens.
Genes (25): CD14, ECSIT, ELK1, MAP2K3, MAP2K4, MAP2K6, MAP3K1, MAP3K14, MAPK14, MAPK8, MYD88, PGLYRP1, PPARA, RELA, TAB1, TAB2, TIRAP, TLR2, TLR3, TLR4, TLR6, TLR7, TLR9, TOLLIP, TRAF6

- I-kappa-B-alpha/RELA/p50/ubiquitin promotes (+) degradation (process); protein ubiquitination (process)
- TLR7/TLR7/MYD88/IRAK activates or gives rise to (+) R848/TLR7/TLR7/MYD88/IRAK; Imiquimod/TLR7/TLR7/MYD88/IRAK
- CpG DNA activates or gives rise to (+) CpG DNA/TLR9/TLR9/MYD88/IRAK
- EPA (Eicosapentaenoic Acid) activates or gives rise to (+) PPARA; EPA (Eicosapentaenoic Acid)
- PPARA inhibits (-) NF-kappa-B
- NF-kappa-B promotes (+) degradation (process)
- NF-kappa-B/I-kappa-B-alpha promotes (+) protein ubiquitination (process)
- PGN/PGRP is a complex of PGLYRP1, (PGN) peptidoglycan
- PGN/PGRP promotes (+) apoptosis (process)
- Polyinosine-polycytidylic acid [Poly (I:c)] activates or gives rise to (+) Poly (I:c)TLR3/TLR3/MYD88/IRAK
- R848 activates or gives rise to (+) R848/TLR7/TLR7/MYD88/IRAK
- R848/TLR7/TLR7/MYD88/IRAK activates or gives rise to (+) TRAF6
- TLR2/TLR6 activating compounds/TLR2/TLR2/MYD88/IRAK/CD14 is a complex of TLR2/TLR2/MYD88/IRAK, CD14, TLR2/TLR 6 activating compounds
- TLR2/TLR6 activating compounds/TLR2/TLR2/MYD88/IRAK/CD14 activates or gives rise to (+) TRAF6
- TLR2/TLR6 activating compounds/TLR2/TLR6/MYD88/IRAK/CD14 is a complex of CD14, TLR2/TLR6/MYD88/IRAK, TLR2/TLR 6 activating compounds
- TLR2/TLR6 activating compounds/TLR2/TLR6/MYD88/IRAK/CD14 activates or gives rise to (+) TRAF6
- TLR3/TLR3/MYD88/IRAK activates or gives rise to (+) Poly (I:c)TLR3/TLR3/MYD88/IRAK
- Poly (I:c)TLR3/TLR3/MYD88/IRAK activates or gives rise to (+) TRAF6
- LPS/TLR4/TLR4/TIRAP/TOLLIP/PKR/MYD88/IRAK/MD-2/CD14 is a complex of CD14, TLR4/TLR4/TIRAP/TOLLIP/MYD88/IRAK/PKR/MD-2, LPS
- LPS/TLR4/TLR4/TIRAP/TOLLIP/PKR/MYD88/IRAK/MD-2/CD14 activates or gives rise to (+) TRAF6
- TLR9/TLR9/MYD88/IRAK activates or gives rise to (+) CpG DNA/TLR9/TLR9/MYD88/IRAK
- CpG DNA/TLR9/TLR9/MYD88/IRAK activates or gives rise to (+) TRAF6
- imiquimod activates or gives rise to (+) Imiquimod/TLR7/TLR7/MYD88/IRAK
- Imiquimod/TLR7/TLR7/MYD88/IRAK activates or gives rise to (+) TRAF6
- TRAF6 activates or gives rise to (+) SITPEC; TAK1/TAB1/TAB2
- TAK1/TAB1/TAB2 activates or gives rise to (+) MAP3K14; MAP2K3; MAP2K4
- MAP2K4 activates or gives rise to (+) MAPK8
- MAP2K4 promotes (+) protein ubiquitination (process)
- MAPK8 activates or gives rise to (+) AP-1; MAPK8
- MAP3K14 activates or gives rise to (+) IKK2/IKK3/IKK1
- SITPEC activates or gives rise to (+) MAP3K1
- MAP3K1 activates or gives rise to (+) IKK2/IKK3/IKK1
- MAP3K1 promotes (+) protein ubiquitination (process)
- IKK2/IKK3/IKK1 promotes (+) protein ubiquitination (process)
- MAP2K3 activates or gives rise to (+) MAP2K6; MAPK14
- MAP2K6 activates or gives rise to (+) MAPK14; MAP2K6; MAP2K3
- MAPK14 activates or gives rise to (+) ELK1